(3S)-hydroxyhexanoyl-CoA + NAD(+) = 3-oxohexanoyl-CoA + NADH + H(+)
Rhea reaction RHEA:31143

Left side:
- (3S)-hydroxyhexanoyl-CoA [(S)-3-hydroxyhexanoyl-CoA(4−)]: CHEBI:62075; formula C27H42N7O18P3S, charge -4; SMILES CCC[C@H](O)CC(=O)SCCNC(=O)CCNC(=O)[C@H](O)C(C)(C)COP(=O)([O-])OP(=O)([O-])OC[C@H]1O[C@@H](n2cnc3c(N)ncnc32)[C@H](O)[C@@H]1OP(=O)([O-])[O-]
- NAD(+) [NAD(1−)]: CHEBI:57540; formula C21H26N7O14P2, charge -1; SMILES NC(=O)c1ccc[n+]([C@@H]2O[C@H](COP(=O)([O-])OP(=O)([O-])OC[C@H]3O[C@@H](n4cnc5c(N)ncnc54)[C@H](O)[C@@H]3O)[C@@H](O)[C@H]2O)c1
Right side:
- 3-oxohexanoyl-CoA [3-oxohexanoyl-CoA(4−)]: CHEBI:62418; formula C27H40N7O18P3S, charge -4; SMILES CCCC(=O)CC(=O)SCCNC(=O)CCNC(=O)[C@H](O)C(C)(C)COP(=O)([O-])OP(=O)([O-])OC[C@H]1O[C@@H](n2cnc3c(N)ncnc32)[C@H](O)[C@@H]1OP(=O)([O-])[O-]
- NADH [NADH(2−)]: CHEBI:57945; formula C21H27N7O14P2, charge -2; SMILES NC(=O)C1=CN([C@@H]2O[C@H](COP(=O)([O-])OP(=O)([O-])OC[C@H]3O[C@@H](n4cnc5c(N)ncnc54)[C@H](O)[C@@H]3O)[C@@H](O)[C@H]2O)C=CC1
- H(+) [hydron]: CHEBI:15378; formula H, charge 1; SMILES [H+]
Reaction SMILES (left to right): CCC[C@H](O)CC(=O)SCCNC(=O)CCNC(=O)[C@H](O)C(C)(C)COP(=O)([O-])OP(=O)([O-])OC[C@H]1O[C@@H](N2C=NC3=C2N=CN=C3N)[C@H](O)[C@@H]1OP(=O)([O-])[O-].NC(=O)C1=CC=C[N+]([C@@H]2O[C@H](COP(=O)([O-])OP(=O)([O-])OC[C@H]3O[C@@H](N4C=NC5=C4N=CN=C5N)[C@H](O)[C@@H]3O)[C@@H](O)[C@H]2O)=C1>>CCCC(=O)CC(=O)SCCNC(=O)CCNC(=O)[C@H](O)C(C)(C)COP(=O)([O-])OP(=O)([O-])OC[C@H]1O[C@@H](N2C=NC3=C2N=CN=C3N)[C@H](O)[C@@H]1OP(=O)([O-])[O-].NC(=O)C1=CN([C@@H]2O[C@H](COP(=O)([O-])OP(=O)([O-])OC[C@H]3O[C@@H](N4C=NC5=C4N=CN=C5N)[C@H](O)[C@@H]3O)[C@@H](O)[C@H]2O)C=CC1.[H+]
Status: approved, chemically balanced.
Gene Ontology function: GO:0003857 (3S)-3-hydroxyacyl-CoA dehydrogenase (NAD+) activity
Cross-references: Reactome R-HSA-77323.4; KEGG R04748
Specific form of: a medium-chain (3S)-3-hydroxyacyl-CoA + NAD(+) = a medium-chain 3-oxoacyl-CoA + NADH + H(+) (RHEA:78919)

Enzymes curated in Swiss-Prot (6 proteins, 5 organisms):
- Arabidopsis thaliana (Mouse-ear cress): MFP2, Peroxisomal fatty acid beta-oxidation multifunctional protein MFP2 (Q9ZPI5; physiological direction left-to-right; experimental; PMID:20463021); AIM1, Peroxisomal fatty acid beta-oxidation multifunctional protein AIM1 (Q9ZPI6; physiological direction left-to-right; experimental; PMID:20463021)
- Homo sapiens (Human): HADHA, Trifunctional enzyme subunit alpha, mitochondrial (P40939; physiological direction left-to-right; curator inference; PMID:1550553, PMID:8163672)
- Mus musculus (Mouse): Hadha, Trifunctional enzyme subunit alpha, mitochondrial (Q8BMS1; physiological direction left-to-right; by similarity)
- Rattus norvegicus (Rat): Hadha, Trifunctional enzyme subunit alpha, mitochondrial (Q64428; physiological direction left-to-right; by similarity)
- Sus scrofa (Pig): HADHA, Trifunctional enzyme subunit alpha, mitochondrial (Q29554; physiological direction left-to-right; by similarity)

Literature: PMID:20463021
